Relationship between copper and immunity: The potential role of copper in tumor immunity
Relationship between copper and immunity: The potential role of copper in tumor immunity. Fu Cheng, et al. Front Oncol. 2022;12:1019153. PMC9676660, F2

Copper plays an important role in extracellular matrix (ECM) construction and epithelial-mesenchymal transition (EMT), which are two key aspects of tumor metastasis. Copper promotes the secretion of LOX by tumor cells but inhibits the degradation of the structural stability of HIF-1α. There also exists a reciprocal relationship between LOX and HIF-1α. LOX promotes ECM formation by facilitating the cross-linking of collagen and elastin. Increased HIF-1α promotes the adaptation of tumor cells to the hypoxic environment while promoting EMT through interactions with the hypoxia response element (HRE) and the HIF1-α-Snail/Twist signaling pathway. Together, these factors promote the development of tumor metastasis.
